Curated chemical-gene interactions, Comparative Toxicogenomics Database
Organism: Mus musculus

Interactions in context:
- the compound inhibits the reaction [beta-Naphthoflavone results in increased expression of CYP1A1 mRNA] (PMID 25174530)
- the compound inhibits the reaction [Tetrachlorodibenzodioxin results in increased expression of CYP1A1 mRNA] (PMID 25174530)

Effects on cell and tissue processes:
- the compound promotes the reaction [Temozolomide results in decreased cellular metabolic process], in Astrocytes, Cell Line, Transformed (PMID 31758290)

Compound: FH535 (MeSH C575430)
